Reaction: NAD+ + 1-Propanol <-> Propanal + NADH (SABIO-RK)

Drosophila lebanonensis: alcohol dehydrogenase (EC 1.1.1.1).
  - NAD+ + 1-Propanol => Propanal + NADH; recombinant; pH 9.5, 23.5 °C; kcat/Km(1-Propanol) 1680 M^-1 s^-1, concentration(1-Propanol) 5e-05 to 0.1 M, Km(1-Propanol) 0.0019 M, concentration(NAD+) 0.0005 M, kcat 3.2 s^-1